Spirodilactone (cpd04306) in ModelSEED biochemistry

formula C11H8O4, charge 0, mass 204.0; SMILES O=C1CCC2(O1)OC(=O)c1ccccc12; InChIKey ZKEVGLUAKGKGMO-UHFFFAOYSA-N

KEGG C06986

Consumed in:
- H2O + Spirodilactone => 2 H+ + Succinylbenzoate (rxn03754)
- CoA + Spirodilactone => H+ + Succinylbenzoyl-CoA (rxn03755)